(+)-sativene synthase
Rhea reaction RHEA:33119

Enzyme classification: EC 4.2.3.129, (+)-sativene synthase
Equation: (2E,6E)-farnesyl diphosphate = (+)-sativene + diphosphate
Left side:
- (2E,6E)-farnesyl diphosphate [2-trans,6-trans-farnesyl diphosphate(3−)]: CHEBI:175763; formula C15H25O7P2, charge -3; SMILES CC(C)=CCC/C(C)=C/CC/C(C)=C/COP(=O)([O-])OP(=O)([O-])[O-]
Right side:
- (+)-sativene: CHEBI:231783; formula C15H24, charge 0; SMILES C=C1[C@H]2CC[C@@H]3[C@H]2[C@H](C(C)C)CC[C@]13C
- diphosphate [diphosphate(3−)]: CHEBI:33019; formula HO7P2, charge -3; SMILES O=P([O-])([O-])OP(=O)([O-])O
Reaction SMILES (left to right): CC(C)=CCC/C(C)=C/CC/C(C)=C/COP(=O)([O-])OP(=O)([O-])[O-]>>[H][C@]12CC[C@]3([H])C(=C)[C@@]1(C)CC[C@@H](C(C)C)[C@]23[H].O=P([O-])([O-])OP(=O)([O-])O
Status: approved, chemically balanced.
Cross-references: MetaCyc RXN-8601; KEGG R10008

Enzymes curated in Swiss-Prot (2 proteins, 2 organisms):
- Coprinopsis cinerea (strain Okayama-7 / 130 / ATCC MYA-4618 / FGSC 9003) (Inky cap fungus) (Hormographiella aspergillata): COP4, Linoleate 10R-lipoxygenase COP4 (A8NU13; experimental; PMID:20419721)
- Psilocybe cubensis (Psychedelic mushroom) (Stropharia cubensis): cubA, Cubebol synthase cubA (A0A8H8CMW1; physiological direction left-to-right; experimental; PMID:37614035)

Literature: PMID:20419721, PMID:19400802, PMID:20889795
